Organism: Xanthomonas citri pv. citri (strain 306)

Sub-pathway: (S)-dihydroorotate from bicarbonate
Step 1 of 3: Carbamoyl phosphate synthase small chain, gene carA (XAC1861), UniProt P58895, EC 6.3.5.5
  hydrogencarbonate + L-glutamine + 2 ATP + H2O = carbamoyl phosphate + L-glutamate + 2 ADP + phosphate + 2 H(+) [RHEA:18633]
  L-glutamine + H2O = L-glutamate + NH4(+) [RHEA:15889]
  Function: Small subunit of the glutamine-dependent carbamoyl phosphate synthetase (CPSase). CPSase catalyzes the formation of carbamoyl phosphate from the ammonia moiety of glutamine, carbonate, and phosphate donated by ATP, constituting the first step of 2 biosynthetic pathways, one leading to arginine and/or urea and the other to pyrimidine nucleotides. The small subunit (glutamine amidotransferase) binds and cleaves glutamine to supply the large subunit with the substrate ammonia.
  Evidence for the pathway: by sequence model
Step 1 of 3: Carbamoyl phosphate synthase large chain, gene carB (XAC1862), UniProt P58942, EC 6.3.4.16, 6.3.5.5
  hydrogencarbonate + L-glutamine + 2 ATP + H2O = carbamoyl phosphate + L-glutamate + 2 ADP + phosphate + 2 H(+) [RHEA:18633]
  hydrogencarbonate + NH4(+) + 2 ATP = carbamoyl phosphate + 2 ADP + phosphate + 2 H(+) [RHEA:18029]
  Cofactors: Mg(2+), Mn(2+)
  Evidence for the pathway: by sequence model
Step 2 of 3: Aspartate carbamoyltransferase catalytic subunit, gene pyrB (XAC2916), UniProt Q8PII1, EC 2.1.3.2
  carbamoyl phosphate + L-aspartate = N-carbamoyl-L-aspartate + phosphate + H(+) [RHEA:20013]
  Evidence for the pathway: by sequence model

Sub-pathway: orotate from (S)-dihydroorotate (quinone route)
Step 1 of 1: Dihydroorotate dehydrogenase (quinone), gene pyrD (XAC1805), UniProt Q8PLJ2, EC 1.3.5.2
  (S)-dihydroorotate + a quinone = orotate + a quinol [RHEA:30187]
  Cofactors: FMN
  Location: Cell membrane; Peripheral membrane protein
  Function: Catalyzes the conversion of dihydroorotate to orotate with quinone as electron acceptor.
  Evidence for the pathway: by sequence model

Sub-pathway: UMP from orotate
Step 1 of 2: Orotate phosphoribosyltransferase, gene pyrE (XAC3903), UniProt Q8PFS5, EC 2.4.2.10
  orotidine 5'-phosphate + diphosphate = orotate + 5-phospho-alpha-D-ribose 1-diphosphate [RHEA:10380]
  Cofactors: Mg(2+)
  Evidence for the pathway: by sequence model
Step 2 of 2: Orotidine 5'-phosphate decarboxylase, gene pyrF (XAC4276), UniProt Q8PER4, EC 4.1.1.23
  orotidine 5'-phosphate + H(+) = UMP + CO2 [RHEA:11596]
  Function: Catalyzes the decarboxylation of orotidine 5'-monophosphate (OMP) to uridine 5'-monophosphate (UMP).
  Evidence for the pathway: by sequence model

Pathway: UMP biosynthesis via de novo pathway (pyrimidine metabolism) in Xanthomonas citri pv. citri (strain 306).
